Carboxypeptidase B (gene CPB1, UniProt P15086, HMDBP10015, locus 3q24); also called PASP, Pancreas-specific protein

Organism: Homo sapiens
Type: enzyme
EC: 3.4.17.2
Location: Secreted
General function: Involved in metallocarboxypeptidase activity
Specific function: Preferential release of a C-terminal lysine or arginine amino acid
Domains: Peptidase_M14 (PF00246), Propep_M14 (PF02244)

Associated metabolites:
Zinc; Citric acid

Gene Ontology:
Function: cation binding; carboxypeptidase activity; metallocarboxypeptidase activity; exopeptidase activity; peptidase activity, acting on l-amino acid peptides; peptidase activity; zinc ion binding; transition metal ion binding; hydrolase activity; catalytic activity; binding; metal ion binding; ion binding
Process: macromolecule metabolic process; metabolic process; protein metabolic process; proteolysis

References:
PMID 15489334, PMID 2920728, PMID 1370825, PMID 9524066, PMID 12162965